Rotenonone
KEGG compound C10525

## Properties
Formula: C23H18O7
Exact mass: 406.1053
Mol weight: 406.38

## Classification
Lipids > PK  Polyketides > PK12 Flavonoids > PK1206 Rotenoid flavonoids
Phytochemical compounds > Flavonoids > Isoflavonoids > Rotenones

## Cross-references
CAS: 4439-62-7
PubChem: 12708
ChEBI: 8898
LIPIDMAPS: LMPK12060070
KNApSAcK: C00002569
J-GLOBAL: J8.729G
